Pathway: riboflavin biosynthesis
Organism: Streptococcus pneumoniae (strain ATCC 700669 / Spain 23F-1)

Class: Cofactor biosynthesis

Sub-pathway: riboflavin from 2-hydroxy-3-oxobutyl phosphate and 5-amino-6-(D-ribitylamino)uracil
Step 1 of 2: 6,7-dimethyl-8-ribityllumazine synthase, gene ribH (SPN23F01720), UniProt B8ZKD0, EC 2.5.1.78
  (2S)-2-hydroxy-3-oxobutyl phosphate + 5-amino-6-(D-ribitylamino)uracil = 6,7-dimethyl-8-(1-D-ribityl)lumazine + phosphate + 2 H2O + H(+) [RHEA:26152]
  Function: Catalyzes the formation of 6,7-dimethyl-8-ribityllumazine by condensation of 5-amino-6-(D-ribitylamino)uracil with 3,4-dihydroxy-2-butanone 4-phosphate. This is the penultimate step in the biosynthesis of riboflavin.
  Evidence for the pathway: by sequence model
